Curated chemical-gene interactions, Comparative Toxicogenomics Database
Organism: Cricetulus griseus

The compound results in increased activity of protein:
- CASP3 (PMID 11478776)

Effects on cell and tissue processes:
- the compound results in increased apoptotic process, in Cell Line (PMID 11478776)
- the compound results in decreased cell cycle, in Cell Line (PMID 11478776)

Compound: acivicin (MeSH C006303)
